Automatic matches of the figure's words to Homo sapiens gene names (unchecked): BMP2, PTEN, ATG5, ATG12, ATG7, ATG10, ATG3, EGFR, FOXO1, MAML1, KL, RET, SRC, KIT

Caption: a BMP2 upregulates PTEN expression and induces autophagy, leading to the enhanced differentiation of HSCFs. b Excessive increase in AKT/FOXO/Notch signaling disrupts the maintenance of SCs. c PTEN deletion activates IGF and promotes ISC proliferation and differentiation by upregulating the JAK/STAT signaling pathway. d The PI3K pathway rationalizes the self-renewal of SSCs via the control of Ret by FOXO1. Beclin myosin-like BCL2 interacting protein, Jak Janus kinase, InR insulin receptor, JNK c-Jun N-terminal kinase, Ret proto-oncogene, Src sarcoma gene
Paper: Therapeutic role of PTEN in tissue regeneration for management of neurological disorders: stem cell behaviors to an in-depth review. Yue Li, et al. Cell Death Dis. 2024 Apr;15(4). PMC11021430, F7
Pathway figure: Representative scheme illustrating regulatory mechanisms of PTEN in HSCFs, SCs, ISCs and SSCs
